A lipid-related gene of Macaca mulatta (LIPID MAPS Proteome Database).

GO process: intrinsic apoptotic signaling pathway in response to DNA damage by p53 class mediator (IEA); negative regulation of intrinsic apoptotic signaling pathway in response to DNA damage (IEA); signal transduction in response to DNA damage (IEA)
GO component: nucleus (IEA)
Domains: Frag1/DRAM/Sfk1

This is PGAP2, post-GPI attachment to proteins 2 (Macaca mulatta).